Curated chemical-gene interactions, Comparative Toxicogenomics Database
Organism: Mus musculus

The compound results in increased expression of protein:
- Bst2, Cd274, Cd40, Cd80, Cd86 (PMID 31093508)

The compound results in increased secretion of protein:
- Ifna2, Il12a, Tnf (PMID 31093508)
- Il6 (PMID 22916010)

The compound binds to protein:
- Tlr7, Tlr8 (PMID 31093508)

The compound results in decreased expression of protein:
- Siglech (PMID 31093508)

Interactions in context:
- the compound results in increased expression of and results in increased secretion of GZMB protein (PMID 31093508)
- LGMN gene mutant form inhibits the reaction [the compound results in increased secretion of IL6 protein] (PMID 22916010)

Compound: CL097 compound (MeSH C547051)
